compound 8l [PMID: 36053746]
Type: synthetic organic

Targets:
- Janus kinase 1 [JAK1] (inhibitor, inhibition; pIC50 8.1; human; PMID 36053746)
- Janus kinase 2 [JAK2] (inhibitor, inhibition; pIC50 7.8; human; PMID 36053746)
- Janus kinase 3 [JAK3] (inhibitor, inhibition; pIC50 7.3; human; PMID 36053746)